A drug

Properties:
Formula: C16H16ClN3O3S
Exact mass: 365.0601
Mol weight: 365.84

Efficacy:
Diuretic

The drug described above: Zidapamide (USAN)
KEGG drug D08924

Cross-references:
CAS: 75820-08-5
PubChem: 96025607
LigandBox: D08924
NIKKAJI: J32.514G
